Reactions and enzymes of one metabolic pathway
- 2-aminobenzenesulfonate 2,3-dioxygenase (EC 1.14.12.14): 2-aminobenzenesulfonate + NADH + H+ + O2 = 2,3-dihydroxybenzenesulfonate + NH3 + NAD+
   note: natural substrates
   ids: KEGG R05156; MetaCyc 2ASDOSALCAL-RXN; BRENDA BR593
-  (EC 1.13.11): 3-sulfocatechol + dioxygen = (2Z,4E)-2-hydroxy-6-oxo-6-sulfonatohexa-2,4-dienoate + H+
   note: natural substrates
   ids: MetaCyc 3SC23OALCAL-RXN
-  (EC SPONTANEOUS): (2Z,4E)-2-hydroxy-6-oxo-6-sulfonatohexa-2,4-dienoate + H2O = (2Z,4E)-2-hydroxyhexa-2,4-dienedioate + sulfite + H+
   note: This is a non-enzymatic reaction.; natural substrates
   ids: MetaCyc 3SC23OSPON-RXN
- 2-hydroxymuconate tautomerase (EC 5.3.2.6) [Bacillus subtilis subsp. subtilis str. 168 ywhB];  (EC 5.3.2.M1): (2Z,4E)-2-hydroxyhexa-2,4-dienedioate = (3E)-2-oxohex-3-enedioate
   note: |FRAME: CPD-13339| spontaneously converts to |FRAME: CPD-8742| in an aqueous solution, but the process is slow (about a 7-min half-life under the experimental conditions) |CITS: [9573204]|.; natural substrates
   ids: KEGG R03966; MetaCyc RXN-12354,RXN-8529; SABIO-RK 3703; BRENDA BR50210,BS419260,BS419261,BS419897
- 2-oxo-3-hexenedioate decarboxylase (EC 4.1.1.77): (3E)-2-oxohex-3-enedioate + H+ = (2Z)-2-hydroxypenta-2,4-dienoate + CO2
   note: natural substrates
   ids: MetaCyc 4.1.1.77-RXN
Gene names in square brackets are Swiss-Prot proteins with that EC number.

Pathway: orthanilate degradation (MetaCyc pathway; reactions matched in BKMS-react)